Propanoyl-CoA degradation in Haloferax mediterranei (strain ATCC 33500 / DSM 1411 / JCM 8866 / NBRC 14739 / NCIMB 2177 / R-4) (Halobacterium mediterranei)

Class: Metabolic intermediate metabolism

Sub-pathway: succinyl-CoA from propanoyl-CoA
Step 1 of 3: Propionyl-CoA carboxylase, biotin carboxylase and biotin-carboxyl carrier subunit, gene pccA (HFX_2490), UniProt I3R7G3, EC 6.4.1.3, 6.3.4.14
  propanoyl-CoA + hydrogencarbonate + ATP => (S)-methylmalonyl-CoA + ADP + phosphate + H(+) [RHEA:23720] PMID:25398867
  N(6)-biotinyl-L-lysyl-[protein] + hydrogencarbonate + ATP => N(6)-carboxybiotinyl-L-lysyl-[protein] + ADP + phosphate + H(+) [RHEA:13501] PMID:25398867
  Cofactors: Mg(2+), Mn(2+), biotin
  Function: This is one of the subunits of the biotin-dependent propionyl-CoA carboxylase (PCC), the enzyme catalyzing the carboxylation of propionyl-CoA/propanoyl-CoA to D-methylmalonyl-CoA/(S)-methylmalonyl-CoA. Within the holoenzyme, the alpha subunit catalyzes the ATP-dependent carboxylation of the biotin carried by the biotin carboxyl carrier (BCC) domain, while the beta subunit then transfers the carboxyl group from carboxylated biotin to propionyl-CoA (By similarity). Propionyl-CoA carboxylase is involved in propionate utilization and in the production of the poly(3-hydroxybutyrate-co-3-hydroxyvalerate)(PHBV), which is a water-insoluble biopolymer used as intracellular energy reserve material when cells grow under conditions of nutrient limitation (PubMed:25398867). Propionyl-CoA carboxylase is also able to catalyze the carboxylation of acetyl-CoA (PubMed:25398867).
  Evidence for the pathway: curator inference (PMID:25398867)
Step 1 of 3: Propionyl-CoA carboxylase, carboxyltransferase subunit, gene pccB (HFX_2478), UniProt I3R7F1, EC 6.4.1.3
  propanoyl-CoA + hydrogencarbonate + ATP = (S)-methylmalonyl-CoA + ADP + phosphate + H(+) [RHEA:23720] PMID:25398867
  Evidence for the pathway: curator inference (PMID:25398867)
Step 1 of 3: Propionyl-CoA carboxylase, protein PccX subunit, gene pccX (HFX_2479), UniProt I3R7F2, EC 6.4.1.3
  propanoyl-CoA + hydrogencarbonate + ATP = (S)-methylmalonyl-CoA + ADP + phosphate + H(+) [RHEA:23720] PMID:25398867
  Function: Part of the propionyl coenzyme A carboxylase (PCC) complex involved in propionate utilization and in the production of the poly(3-hydroxybutyrate-co-3-hydroxyvalerate)(PHBV), which is a water-insoluble biopolymer used as intracellular energy reserve material when cells grow under conditions of nutrient limitation. The complex catalyzes the carboxylation of propionyl-CoA to methylmalonyl-CoA. PCC is also able to catalyze the carboxylation of acetyl-CoA. PccX could be responsible for the interaction of the biotin carboxylase and carboxyltransferase subunits.
  Evidence for the pathway: curator inference (PMID:25398867)
